ZNF441: pathway-derived functional interactions
Reactome functional interaction network. Organism: Homo sapiens.

- ZNF441 is acted on by [expression control] PAX5.